RASL11B: innate immunity interactions
Curated in InnateDB. Organism: Homo sapiens.

- APP interacts with RASL11B (physical association). protein array, PMID 21832049